Organism: Bordetella pertussis (strain Tohama I / ATCC BAA-589 / NCTC 13251)

Sub-pathway: precorrin-2 from uroporphyrinogen III
Step 1 of 1: Siroheme synthase, gene cysG (BP1055), UniProt Q7VZ77, EC 2.1.1.107, 1.3.1.76, 4.99.1.4
  uroporphyrinogen III + 2 S-adenosyl-L-methionine = precorrin-2 + 2 S-adenosyl-L-homocysteine + H(+) [RHEA:32459]
  precorrin-2 + NAD(+) = sirohydrochlorin + NADH + 2 H(+) [RHEA:15613]
  siroheme + 2 H(+) = sirohydrochlorin + Fe(2+) [RHEA:24360]
  Evidence for the pathway: by sequence model

Sub-pathway: sirohydrochlorin from precorrin-2
Step 1 of 1: Siroheme synthase, gene cysG (BP1055), UniProt Q7VZ77, EC 2.1.1.107, 1.3.1.76, 4.99.1.4
  uroporphyrinogen III + 2 S-adenosyl-L-methionine = precorrin-2 + 2 S-adenosyl-L-homocysteine + H(+) [RHEA:32459]
  precorrin-2 + NAD(+) = sirohydrochlorin + NADH + 2 H(+) [RHEA:15613]
  siroheme + 2 H(+) = sirohydrochlorin + Fe(2+) [RHEA:24360]
  Evidence for the pathway: by sequence model

Sub-pathway: siroheme from sirohydrochlorin
Step 1 of 1: Siroheme synthase, gene cysG (BP1055), UniProt Q7VZ77, EC 2.1.1.107, 1.3.1.76, 4.99.1.4
  uroporphyrinogen III + 2 S-adenosyl-L-methionine = precorrin-2 + 2 S-adenosyl-L-homocysteine + H(+) [RHEA:32459]
  precorrin-2 + NAD(+) = sirohydrochlorin + NADH + 2 H(+) [RHEA:15613]
  siroheme + 2 H(+) = sirohydrochlorin + Fe(2+) [RHEA:24360]
  Function: Multifunctional enzyme that catalyzes the SAM-dependent methylations of uroporphyrinogen III at position C-2 and C-7 to form precorrin-2 via precorrin-1. Then it catalyzes the NAD-dependent ring dehydrogenation of precorrin-2 to yield sirohydrochlorin. Finally, it catalyzes the ferrochelation of sirohydrochlorin to yield siroheme.
  Evidence for the pathway: by sequence model

Pathway: siroheme biosynthesis (porphyrin-containing compound metabolism) in Bordetella pertussis (strain Tohama I / ATCC BAA-589 / NCTC 13251).
